Organism: Azobacteroides pseudotrichonymphae genomovar. CFP2

Member: Pyridoxal 5'-phosphate synthase subunit PdxT, gene pdxT (CFPG_302), UniProt B6YQU3, EC 4.3.3.6, 3.5.1.2
  aldehydo-D-ribose 5-phosphate + D-glyceraldehyde 3-phosphate + L-glutamine = pyridoxal 5'-phosphate + L-glutamate + phosphate + 3 H2O + H(+) [RHEA:31507]
  L-glutamine + H2O = L-glutamate + NH4(+) [RHEA:15889]
  Function: Catalyzes the hydrolysis of glutamine to glutamate and ammonia as part of the biosynthesis of pyridoxal 5'-phosphate. The resulting ammonia molecule is channeled to the active site of PdxS.
  Evidence for the pathway: by sequence model

Pathway: pyridoxal 5'-phosphate biosynthesis (cofactor biosynthesis) in Azobacteroides pseudotrichonymphae genomovar. CFP2.
